Pyridoxal 5'-phosphate biosynthesis in Bifidobacterium longum (strain DJO10A)

Class: Cofactor biosynthesis

Member: Pyridoxal 5'-phosphate synthase subunit PdxS, gene pdxS (BLD_0903), UniProt B3DT80, EC 4.3.3.6
  aldehydo-D-ribose 5-phosphate + D-glyceraldehyde 3-phosphate + L-glutamine = pyridoxal 5'-phosphate + L-glutamate + phosphate + 3 H2O + H(+) [RHEA:31507]
  Function: Catalyzes the formation of pyridoxal 5'-phosphate from ribose 5-phosphate (RBP), glyceraldehyde 3-phosphate (G3P) and ammonia. The ammonia is provided by the PdxT subunit. Can also use ribulose 5-phosphate and dihydroxyacetone phosphate as substrates, resulting from enzyme-catalyzed isomerization of RBP and G3P, respectively.
  Evidence for the pathway: by sequence model
